Ptgs2: innate immunity interactions
Curated in InnateDB. Organism: Mus musculus.

Cuzd1 interacts with Ptgs2 (physical association; Ptgs2 dna). chromatin immunoprecipitation assay, granulosa cell line, PMID 25803847
Elavl1 interacts with Ptgs2 (transcriptional regulation; Ptgs2 rna). coimmunoprecipitation, skeletal muscle myoblast, myoblast cell line, PMID 16024790
Fosl2 interacts with Ptgs2 (physical association; Ptgs2 dna). chromatin immunoprecipitation assay, peritoneal macrophage, peritoneum, PMID 28298526
Hif1a interacts with Ptgs2 (physical association; Ptgs2 dna). chromatin immunoprecipitation assay, dendritic cell, PMID 21685248
Irf1 interacts with Ptgs2 (physical association; Irf1 dna, Ptgs2 dna). unspecified method, PMID 10859338; affinity chromatography technology, macrophage, ascites, PMID 12537697; electrophoretic mobility supershift assay, peritoneal macrophage, PMID 12537697
Irf1 interacts with Ptgs2 (transcriptional regulation; Ptgs2 dna). affinity chromatography technology, macrophage, ascites, PMID 10859338; electrophoretic mobility supershift assay, peritoneal macrophage, peritoneum, PMID 10859338
Irf2 interacts with Ptgs2 (physical association; Ptgs2 dna). unspecified method, PMID 10859338; affinity chromatography technology, macrophage, ascites, PMID 12537697; electrophoretic mobility supershift assay, peritoneal macrophage, PMID 12537697
Irf2 interacts with Ptgs2 (transcriptional regulation; Ptgs2 dna). affinity chromatography technology, macrophage, ascites, PMID 10859338; electrophoretic mobility supershift assay, peritoneal macrophage, peritoneum, PMID 10859338
Jun interacts with Ptgs2 (physical association; Ptgs2 dna). unspecified method, PMID 17114486; chromatin immunoprecipitation assay, peritoneal macrophage, peritoneum, PMID 28298526
Sfpi1 interacts with Ptgs2 (physical association; Ptgs2 dna). chromatin immunoprecipitation assay, macrophage, ascites, PMID 14966110
Sirt1 interacts with Ptgs2 (physical association; Ptgs2 dna). chromatin immunoprecipitation assays, peritoneal macrophage, peritoneum, PMID 20042607